Dicofol
Aquarana catesbeiana, Comparative Toxicogenomics Database, MeSH D004010

Interactions in context:
- Dicofol inhibits the reaction [Triiodothyronine metabolite results in increased expression of THRA mRNA] (PMID 15590988)
- Dicofol inhibits the reaction [Triiodothyronine metabolite binds to TTR protein] (PMID 12581883)
- Dicofol promotes the reaction [Triiodothyronine metabolite binds to TTR protein] (PMID 12581883)
